Pathway figure: A proposed pathway of triglyceride homeostasis and prevention of overaccumulation of fat in normal islets
Paper: Role of peroxisome proliferator-activated receptor α in disease of pancreatic β cells. Yan-Ting Zhou, et al. Proc Natl Acad Sci U S A. 1998 Jul 21;95(15):8898-8903. PMC21174, Figure 7
Possible Homo sapiens genes, matched automatically to the figure's text: KLK15, PPARG, STAT3, PPARD, PPARA
